Major pathways of central metabolism and reactions that alter the ratios of coenzyme couples are shown
COVID-19: Proposing a Ketone-Based Metabolic Therapy as a Treatment to Blunt the Cytokine Storm. Patrick C. Bradshaw, et al. Oxid Med Cell Longev. 2020;2020:6401341. PMC7519203, F3

The major pathways of central metabolism and reactions that alter the ratios of coenzyme couples are shown. The mitochondrial matrix and the cytoplasm have independent coenzyme couple ratios. ATP synthesized in the mitochondrial matrix is exported to the cytoplasm in exchange for ADP by the adenine nucleotide translocase present in the inner mitochondrial membrane. Acetyl-CoA synthesized in the mitochondrial matrix must also be exported to the cytoplasm to provide two carbon units for fatty acid synthesis and protein acetylation. However, acetyl-CoA cannot cross the mitochondrial inner membrane. Therefore, the transfer of acetyl units across the inner mitochondrial membrane is accomplished using the citrate-pyruvate shuttle or the citrate-malate shuttle. These shuttles alter coenzyme levels and use inner membrane carrier proteins for the transport of citrate, pyruvate, and malate. The net result of the citrate-pyruvate shuttle on coenzyme levels is the use of energy from ATP hydrolysis and NADH oxidation to reduce NADP+ to NADPH. There is also a citrate-alpha-ketoglutarate shuttle system that has the net effect of using ATP hydrolysis to increase NADPH in the cytoplasm instead of increasing NADH or NADPH in the mitochondrial matrix. Synthesizing fatty acids in the cytoplasm and reducing antioxidants require NADPH. The malate-aspartate shuttle transfers reducing equivalents from NADH between the cytoplasm and the mitochondrial matrix. The glycerol 3-phosphate shuttle transfers reducing equivalents from cytoplasmic NADH to the mitochondrial ETC. Glucose is catabolized by three pathways including the hexosamine biosynthesis pathway that synthesizes uridine diphosphate (UDP) N-acetylglucosamine, glycolysis that reduces NAD+ to NADH and synthesizes ATP from ADP and Pi, and the pentose phosphate pathway (PPP) that reduces NADP+ to NADPH and synthesizes ribose sugars for nucleotide synthesis. When the pyruvate dehydrogenase complex (PDC) is inhibited, lactate is synthesized from pyruvate to recycle NAD+ from NADH so glycolysis can continue. However, the lactate is exported from the cell and may contribute to lactic acidosis and multiorgan failure []. R-BHB decreases the reliance of cells on glycolysis leading to reduced cellular lactate export. Abbreviations: Glut1 and Glut3: glucose transporters 1 and 3; MCT: monocarboxylate transporter; NNT: nicotinamide nucleotide transhydrogenase; PDC: pyruvate dehydrogenase complex.
